RHEA:73607: dCTP(in) + CTP(out) = dCTP(out) + CTP(in)

Left side:
- dCTP [dCTP(4−)] (inside): CHEBI:61481; formula C9H12N3O13P3, charge -4; SMILES Nc1ccn([C@H]2C[C@H](O)[C@@H](COP(=O)([O-])OP(=O)([O-])OP(=O)([O-])[O-])O2)c(=O)n1
- CTP [CTP(4−)] (outside): CHEBI:37563; formula C9H12N3O14P3, charge -4; SMILES Nc1ccn([C@@H]2O[C@H](COP(=O)([O-])OP(=O)([O-])OP(=O)([O-])[O-])[C@@H](O)[C@H]2O)c(=O)n1
Right side:
- dCTP [dCTP(4−)] (outside): CHEBI:61481; formula C9H12N3O13P3, charge -4; SMILES Nc1ccn([C@H]2C[C@H](O)[C@@H](COP(=O)([O-])OP(=O)([O-])OP(=O)([O-])[O-])O2)c(=O)n1
- CTP [CTP(4−)] (inside): CHEBI:37563; formula C9H12N3O14P3, charge -4; SMILES Nc1ccn([C@@H]2O[C@H](COP(=O)([O-])OP(=O)([O-])OP(=O)([O-])[O-])[C@@H](O)[C@H]2O)c(=O)n1
Reaction SMILES (left to right): NC1=NC(=O)N([C@H]2C[C@H](O)[C@@H](COP(=O)([O-])OP(=O)([O-])OP(=O)([O-])[O-])O2)C=C1.NC1=NC(=O)N([C@@H]2O[C@H](COP(=O)([O-])OP(=O)([O-])OP(=O)([O-])[O-])[C@@H](O)[C@H]2O)C=C1>>NC1=NC(=O)N([C@H]2C[C@H](O)[C@@H](COP(=O)([O-])OP(=O)([O-])OP(=O)([O-])[O-])O2)C=C1.NC1=NC(=O)N([C@@H]2O[C@H](COP(=O)([O-])OP(=O)([O-])OP(=O)([O-])[O-])[C@@H](O)[C@H]2O)C=C1
Status: approved, transport across a membrane, chemically balanced.

Enzymes curated in Swiss-Prot (2 proteins, 2 organisms):
- Homo sapiens (Human): SLC25A36, Solute carrier family 25 member 36 (Q96CQ1; experimental; PMID:25320081)
- Mus musculus (Mouse): Slc25a36, Solute carrier family 25 member 36 (Q922G0; by similarity)

Literature: PMID:25320081
